Caption: Schematic of the proposed mechanism for the NSAID-induced reduction in vasa recta diameter. Treatment with NSAIDs shunts the metabolism of arachidonic acid (AA) from the COX pathway to other pathways, which results in the production of alternative vasoconstrictor agents. Increased availability of agonists favoring vasoconstriction leads to a reduction in mean blood blow (MBF). Whether these agonists act directly on pericytes or indirectly via endothelial signaling has yet to be established; however, the data presented here indicate that pericytes are the key players in mediating the reduction of vasa recta diameter. LOX, lipooxgenase; Cyt P450, cytochrome P-450; LB4, leukotriene B4; 5-HETE, 5-hydroxyeicosatetraenoic acid; PDG2α, PGE2α.
Paper: Nonsteroidal anti-inflammatory drugs alter vasa recta diameter via pericytes. Teresa Kennedy-Lydon, et al. Am J Physiol Renal Physiol. 2015 Oct 1;309(7):F648-F657. PMC4593815, Fig. 7
Pathway figure: The proposed mechanism for the NSAID-induced reduction in vasa recta diameter
